BCL2A1
Organism: Homo sapiens
Identifier: Q16548
Protein name: Bcl-2-related protein A1

Regulation collected from pathway and interaction resources:
1. BCL2L11 (Bcl-2-like protein 11) inhibits BCL2A1 [HINT, HPRD, HuRI, IntAct, Lit-BM-17, SPIKE; PMID 18812174, 31898401, 9731710, 16697956, 32296183, 15694340, 17145710]
2. BBC3 (Bcl-2-binding component 3, isoforms 1/2) inhibits BCL2A1 [HINT, HPRD, SPIKE; PMID 15694340, 28594323, 16697956, 17145710]
3. BBC3 (Bcl-2-binding component 3, isoforms 3/4) inhibits BCL2A1 [HINT, HPRD, SPIKE; PMID 15694340, 28594323, 16697956, 17145710]
4. FOXL2 (Forkhead box protein L2) activates BCL2A1 [SPIKE; PMID 17360647, 19010791]
5. MYC (Myc proto-oncogene protein) inhibits BCL2A1 [SPIKE; PMID 17093053]
6. NFKB1 (Nuclear factor NF-kappa-B p105 subunit) activates BCL2A1 [ACSN, Wang; PMID 10049356]
7. PMAIP1 (Phorbol-12-myristate-13-acetate-induced protein 1) inhibits BCL2A1 [HINT, HPRD, SPIKE; PMID 15694340]
8. Signalling regulators without a cited paper, each activates BCL2A1: RELA [Wang]
9. NFKB1 complex induces transcription of BCL2A1 [DoRothEA-A, ExTRI, HTRI, SIGNOR, TRRUST; PMID 10049353, 10049356, 10430908, 10733571, 11880364, 12665576, 14747545, 15592513, 17000776, 19343319]
10. NFKB1+NFKB2 complex induces transcription of BCL2A1 [DoRothEA-A, ExTRI, HTRI, SIGNOR, TRRUST; PMID 10049353, 10049356, 10430908, 10733571, 11880364, 12665576, 14747545, 15592513, 17000776, 19343319]
11. NFKB1+REL complex induces transcription of BCL2A1 [DoRothEA-A, ExTRI, HTRI, SIGNOR, TRRUST; PMID 10049353, 10049356, 10430908, 10733571, 11880364, 12665576, 14747545, 15592513, 17000776, 19343319]
12. NFKB1+RELA complex induces transcription of BCL2A1 [DoRothEA-A, ExTRI, HTRI, SIGNOR, TRRUST; PMID 10049353, 10049356, 10430908, 10733571, 11880364, 12665576, 14747545, 15592513, 17000776, 19343319]
13. NFKB1+RELB complex induces transcription of BCL2A1 [DoRothEA-A, ExTRI, HTRI, SIGNOR, TRRUST; PMID 10049353, 10049356, 10430908, 10733571, 11880364, 12665576, 14747545, 15592513, 17000776, 19343319]
14. NFKB2 complex induces transcription of BCL2A1 [DoRothEA-A, ExTRI, HTRI, SIGNOR, TRRUST; PMID 10049353, 10049356, 10430908, 10733571, 11880364, 12665576, 14747545, 15592513, 17000776, 19343319]
15. NFKB2+REL complex induces transcription of BCL2A1 [DoRothEA-A, ExTRI, HTRI, SIGNOR, TRRUST; PMID 10049353, 10049356, 10430908, 10733571, 11880364, 12665576, 14747545, 15592513, 17000776, 19343319]
16. NFKB2+RELA complex induces transcription of BCL2A1 [DoRothEA-A, ExTRI, HTRI, SIGNOR, TRRUST; PMID 10049353, 10049356, 10430908, 10733571, 11880364, 12665576, 14747545, 15592513, 17000776, 19343319]
17. NFKB2+RELB complex induces transcription of BCL2A1 [DoRothEA-A, ExTRI, HTRI, SIGNOR, TRRUST; PMID 10049353, 10049356, 10430908, 10733571, 11880364, 12665576, 14747545, 15592513, 17000776, 19343319]
18. REL complex induces transcription of BCL2A1 [DoRothEA-A, ExTRI, HTRI, SIGNOR, TRRUST; PMID 10049353, 10049356, 10430908, 10733571, 11880364, 12665576, 14747545, 15592513, 17000776, 19343319]
19. RELA complex induces transcription of BCL2A1 [DoRothEA-A, ExTRI, HTRI, SIGNOR, TRRUST; PMID 10049353, 10049356, 10430908, 10733571, 11880364, 12665576, 14747545, 15592513, 17000776, 19343319]
20. RELA+RELB complex induces transcription of BCL2A1 [DoRothEA-A, ExTRI, HTRI, SIGNOR, TRRUST; PMID 10049353, 10049356, 10430908, 10733571, 11880364, 12665576, 14747545, 15592513, 17000776, 19343319]
21. RELB complex induces transcription of BCL2A1 [DoRothEA-A, ExTRI, HTRI, SIGNOR, TRRUST; PMID 10049353, 10049356, 10430908, 10733571, 11880364, 12665576, 14747545, 15592513, 17000776, 19343319]
22. REL+RELA complex induces transcription of BCL2A1 [DoRothEA-A, ExTRI, HTRI, SIGNOR, TRRUST; PMID 10049353, 10049356, 10430908, 10733571, 11880364, 12665576, 14747545, 15592513, 17000776, 19343319]
23. REL+RELB complex induces transcription of BCL2A1 [DoRothEA-A, ExTRI, HTRI, SIGNOR, TRRUST; PMID 10049353, 10049356, 10430908, 10733571, 11880364, 12665576, 14747545, 15592513, 17000776, 19343319]
24. NFKB1 (Nuclear factor NF-kappa-B p105 subunit) induces transcription of BCL2A1 [DoRothEA-A, ENCODE-distal, ENCODE-proximal, HTRI, HTRIdb, KEGG, TRRUST, DoRothEA confidence A; PMID 10733571, 11880364, 12665576, 15592513, 17000776, 19343319]
25. RELA (Transcription factor p65) induces transcription of BCL2A1 [DoRothEA-A, HTRI, HTRIdb, KEGG, SIGNOR, TRRUST, DoRothEA confidence A; PMID 10049356, 10733571, 11880364, 15592513, 17000776, 19343319]
26. E2F4 (Transcription factor E2F4) regulates transcription of BCL2A1 [HTRIdb; PMID 17531812]
27. FOSB+JUN complex induces transcription of BCL2A1 [ExTRI, TFactS; PMID 12665576]
28. FOSB+JUNB complex induces transcription of BCL2A1 [ExTRI, TFactS; PMID 12665576]
29. FOSB+JUND complex induces transcription of BCL2A1 [ExTRI, TFactS; PMID 12665576]
30. FOSL1+JUN complex induces transcription of BCL2A1 [ExTRI, TFactS; PMID 12665576]
31. FOSL1+JUNB complex induces transcription of BCL2A1 [ExTRI, TFactS; PMID 12665576]
32. FOSL1+JUND complex induces transcription of BCL2A1 [ExTRI, TFactS; PMID 12665576]
33. FOSL2+JUN complex induces transcription of BCL2A1 [ExTRI, TFactS; PMID 12665576]
34. FOSL2+JUNB complex induces transcription of BCL2A1 [ExTRI, TFactS; PMID 12665576]
35. FOSL2+JUND complex induces transcription of BCL2A1 [ExTRI, TFactS; PMID 12665576]
36. FOS+JUN complex induces transcription of BCL2A1 [ExTRI, TFactS; PMID 12665576]
37. FOS+JUNB complex induces transcription of BCL2A1 [ExTRI, TFactS; PMID 12665576]
38. FOS+JUND complex induces transcription of BCL2A1 [ExTRI, TFactS; PMID 12665576]
39. FOXO1 (Forkhead box protein O1) induces transcription of BCL2A1 [TFactS; PMID 15632117]
40. FOXP3 (Forkhead box protein P3) regulates transcription of BCL2A1 [HTRIdb; PMID 20554955]
41. HDAC1 (Histone deacetylase 1) induces transcription of BCL2A1 [TRRUST; PMID 17000776]
42. JUN complex induces transcription of BCL2A1 [ExTRI, TFactS; PMID 12665576]
43. JUNB complex induces transcription of BCL2A1 [ExTRI, TFactS; PMID 12665576]
44. JUNB+JUND complex induces transcription of BCL2A1 [ExTRI, TFactS; PMID 12665576]
45. JUND complex induces transcription of BCL2A1 [ExTRI, TFactS; PMID 12665576]
46. JUN+JUNB complex induces transcription of BCL2A1 [ExTRI, TFactS; PMID 12665576]
47. JUN+JUND complex induces transcription of BCL2A1 [ExTRI, TFactS; PMID 12665576]
48. MITF (Microphthalmia-associated transcription factor) represses transcription of BCL2A1 [PAZAR, TRRUST, DoRothEA confidence A; PMID 23447565]
49. REL (Proto-oncogene c-Rel) induces transcription of BCL2A1 [TRRUST, DoRothEA confidence D; PMID 11880364]
50. Transcription factors without a cited paper, each regulates transcription of BCL2A1: FOXL2 [TFe, DoRothEA confidence A]
51. Binding partners, no direction known: BAD [HINT, HPRD, SPIKE; PMID 11483855, 15694340, 10381646, 16189514]; BAK1 [HPRD, HuRI, InnateDB, IntAct, SPIKE; PMID 10381646, 25416956, 32296183, 16189514]; BAX [HINT, HPRD, InnateDB, SPIKE; PMID 10753914, 14766748, 16189514]; BID [BioGRID, HINT, HPRD, Lit-BM-17, SPIKE; PMID 11929871, 15694340, 16697956, 16189514]; BIK [HINT, HPRD, HuRI, InnateDB, IntAct, SPIKE; PMID 15694340, 10381646, 25416956, 31515488, 32296183, 16189514]; GRB2 [HPRD, SPIKE; PMID 9670936, 16189514]; NR4A1 [HPRD, SPIKE; PMID 18835031]; PML [KEGG]

Intercellular roles and location: intracellular, transmembrane